Curated chemical-gene interactions, Comparative Toxicogenomics Database
Organism: Daphnia magna

The compound results in increased expression of mRNA:
- CHI3L1, DAZAP2, GABARAP, GLDC, ITIH3, ITIH4, JHE, MEP1B, MLC2, RESILIN, RH4, TGM1, VATPC (PMID 19187980)

The compound results in decreased expression of mRNA:
- BANF1, CAD74A, CBR-GRSP-2, ENDOU, RPL3, RTCA, SEL1L, SPARC, SSR2, VTG1, VTG2 (PMID 19187980)

The compound affects the expression of mRNA:
- CPR78E, LYSMD1 (PMID 19187980)

Interactions in context:
- [the compound co-treated with Cadmium Chloride] results in increased expression of ACE mRNA (PMID 19187980)
- [the compound co-treated with lead nitrate] results in increased expression of AHCY mRNA (PMID 19187980)
- [the compound co-treated with lead nitrate] results in increased expression of ARR1 mRNA (PMID 19187980)
- [the compound co-treated with Cadmium Chloride] results in decreased expression of ATPSYNBETA mRNA (PMID 19187980)
- the compound promotes the reaction [Cadmium Chloride results in decreased expression of AURKA mRNA] (PMID 19187980)
- lead nitrate promotes the reaction [the compound results in decreased expression of CAD74A mRNA] (PMID 19187980)
- [the compound co-treated with lead nitrate] results in increased expression of CBX5 mRNA (PMID 19187980)
- [the compound co-treated with Cadmium Chloride] results in decreased expression of CHER mRNA (PMID 19187980)
- [the compound co-treated with lead nitrate] results in decreased expression of CHER mRNA (PMID 19187980)
- [the compound co-treated with lead nitrate] results in increased expression of CHI3L1 mRNA (PMID 19187980)
- [the compound co-treated with Cadmium Chloride] results in decreased expression of COL1A2 mRNA (PMID 19187980)
- [the compound co-treated with Cadmium Chloride] results in decreased expression of CORO mRNA (PMID 19187980)
- [the compound co-treated with Cadmium Chloride] results in increased expression of CPA2 mRNA (PMID 19187980)
- [the compound co-treated with lead nitrate] results in increased expression of CPA2 mRNA (PMID 19187980)
- [the compound co-treated with lead nitrate] results in increased expression of CPA5 mRNA (PMID 19187980)
- [the compound co-treated with lead nitrate] results in decreased expression of CPR97EA mRNA (PMID 19187980)
- [the compound co-treated with lead nitrate] results in increased expression of CTSC mRNA (PMID 19187980)
- [the compound co-treated with Cadmium Chloride] results in increased expression of DDX17 mRNA (PMID 19187980)
- [the compound co-treated with lead nitrate] results in increased expression of DDX5 mRNA (PMID 19187980)
- [the compound co-treated with lead nitrate] results in increased expression of DICER1 mRNA (PMID 19187980)
- [the compound co-treated with lead nitrate] results in decreased expression of ENDOU mRNA (PMID 19187980)
- [the compound co-treated with Cadmium Chloride] results in decreased expression of FABP3 mRNA (PMID 19187980)
- [the compound co-treated with lead nitrate] results in decreased expression of FABP3 mRNA (PMID 19187980)
- [the compound co-treated with lead nitrate] results in increased expression of FABP7 mRNA (PMID 19187980)
- [the compound co-treated with lead nitrate] results in decreased expression of FBXO28 mRNA (PMID 19187980)
- [the compound co-treated with Cadmium Chloride] results in decreased expression of GDH mRNA (PMID 19187980)
- [the compound co-treated with lead nitrate] results in increased expression of GLDC mRNA (PMID 19187980)
- [the compound co-treated with Cadmium Chloride] results in decreased expression of GPD1 mRNA (PMID 19187980)
- [the compound co-treated with lead nitrate] results in decreased expression of GPD1 mRNA (PMID 19187980)
- [the compound co-treated with lead nitrate] results in increased expression of GRIPAP1 mRNA (PMID 19187980)
- [the compound co-treated with lead nitrate] results in increased expression of HELZ mRNA (PMID 19187980)
- [the compound co-treated with lead nitrate] results in increased expression of ITIH3 mRNA (PMID 19187980)
- [the compound co-treated with lead nitrate] results in increased expression of ITIH4 mRNA (PMID 19187980)
- [the compound co-treated with Cadmium Chloride] results in increased expression of LDHD mRNA (PMID 19187980)
- [the compound co-treated with Cadmium Chloride] results in increased expression of MANBA mRNA (PMID 19187980)
- [the compound co-treated with lead nitrate] results in increased expression of MANBA mRNA (PMID 19187980)
- [the compound co-treated with Cadmium Chloride] results in increased expression of MEP1B mRNA (PMID 19187980)
- [the compound co-treated with lead nitrate] results in increased expression of MEP1B mRNA (PMID 19187980)
- lead nitrate promotes the reaction [the compound results in increased expression of MFAS mRNA] (PMID 19187980)
- [the compound co-treated with Cadmium Chloride] results in increased expression of MOXD1 mRNA (PMID 19187980)
- [the compound co-treated with Cadmium Chloride] results in decreased expression of MRPL4 mRNA (PMID 19187980)
- [the compound co-treated with lead nitrate] results in decreased expression of MRPL4 mRNA (PMID 19187980)
- [the compound co-treated with lead nitrate] results in increased expression of MSP300 mRNA (PMID 19187980)
- [the compound co-treated with Cadmium Chloride] results in decreased expression of NAPG mRNA (PMID 19187980)
- [the compound co-treated with lead nitrate] results in decreased expression of NAPG mRNA (PMID 19187980)
- [the compound co-treated with Cadmium Chloride] results in decreased expression of NIPSNAP1 mRNA (PMID 19187980)
- [the compound co-treated with Cadmium Chloride] results in increased expression of NLE1 mRNA (PMID 19187980)
- [the compound co-treated with Cadmium Chloride] results in decreased expression of PGK2 mRNA (PMID 19187980)
- [the compound co-treated with lead nitrate] results in decreased expression of PGK2 mRNA (PMID 19187980)
- [the compound co-treated with Cadmium Chloride] results in increased expression of PRPF8 mRNA (PMID 19187980)
- [the compound co-treated with Cadmium Chloride] results in decreased expression of PSME4 mRNA (PMID 19187980)
- [the compound co-treated with lead nitrate] results in decreased expression of PSME4 mRNA (PMID 19187980)
- [the compound co-treated with Cadmium Chloride] results in decreased expression of PUS10 mRNA (PMID 19187980)
- Cadmium Chloride inhibits the reaction [the compound results in increased expression of RESILIN mRNA] (PMID 19187980)
- lead nitrate inhibits the reaction [the compound results in increased expression of RESILIN mRNA] (PMID 19187980)
- lead nitrate promotes the reaction [the compound results in increased expression of RH4 mRNA] (PMID 19187980)
- [the compound co-treated with Cadmium Chloride] results in increased expression of RH4 mRNA (PMID 19187980)
- [the compound co-treated with lead nitrate] results in decreased expression of RPS9 mRNA (PMID 19187980)
- [the compound co-treated with Cadmium Chloride] results in decreased expression of RRM2 mRNA (PMID 19187980)
- Cadmium Chloride promotes the reaction [the compound results in decreased expression of RTCA mRNA] (PMID 19187980)
- lead nitrate promotes the reaction [the compound results in decreased expression of RTCA mRNA] (PMID 19187980)
- the compound promotes the reaction [Cadmium Chloride results in decreased expression of RTCA mRNA] (PMID 19187980)
- the compound promotes the reaction [lead nitrate results in decreased expression of RTCA mRNA] (PMID 19187980)
- [the compound co-treated with Cadmium Chloride] results in decreased expression of SEC14L2 mRNA (PMID 19187980)
- [the compound co-treated with lead nitrate] results in decreased expression of SEC61A2 mRNA (PMID 19187980)
- lead nitrate promotes the reaction [the compound results in decreased expression of SEL1L mRNA] (PMID 19187980)
- [the compound co-treated with Cadmium Chloride] results in decreased expression of SEL1L mRNA (PMID 19187980)
- [the compound co-treated with lead nitrate] results in decreased expression of SPARC mRNA (PMID 19187980)
- [the compound co-treated with lead nitrate] results in decreased expression of SSR1 mRNA (PMID 19187980)
- lead nitrate promotes the reaction [the compound results in decreased expression of SSR2 mRNA] (PMID 19187980)
- [the compound co-treated with Cadmium Chloride] results in decreased expression of USP14 mRNA (PMID 19187980)
- Cadmium Chloride inhibits the reaction [the compound results in increased expression of VATPC mRNA] (PMID 19187980)
- lead nitrate inhibits the reaction [the compound results in increased expression of VATPC mRNA] (PMID 19187980)
- [lead nitrate co-treated with the compound] results in decreased expression of VTG1 mRNA (PMID 19187980)
- [the compound co-treated with Cadmium Chloride] results in decreased expression of VTG1 mRNA (PMID 19187980)
- [the compound co-treated with lead nitrate] results in decreased expression of VTG1 mRNA (PMID 19187980)
- [the compound co-treated with Cadmium Chloride] results in decreased expression of VTG2 mRNA (PMID 19187980)
- [the compound co-treated with lead nitrate] results in decreased expression of VTG2 mRNA (PMID 19187980)
- [the compound co-treated with Cadmium Chloride] results in decreased expression of WDR3 mRNA (PMID 19187980)

Compound: nickel chloride (MeSH C022838)
